SynGO synapse annotation of Atp6v1a
GO-CAM causal activity model. Organism: Mus musculus.
Rationale: This annotation is part of a systematic annotation of all synaptic vesicle V-ATPases. Rationale: The luminal V-ATPase is known to be present in the membrane of synaptic vesicles where it drives the import of neurotransmitter molecules via a range of antiporter protein complexes (PMID:28383767). The mammalian V-ATPases consists of a peripheral V1 domain and an integral V0 domain that together play a role in synaptic vesicle proton loading (PMID: 16524922, 32165585). The V1 domain is known to be involved in ATP hydrolysis while the V0 domain is known to be involved in proton translocation across the synaptic vesicle membrane. The annotated paper explores the role of V-ATPase in synaptic vesicle proton loading with regards to synaptic vesicle endo/exocytosis. Figure 1B: V-ATPase tagged subunits expressed in hippocampal neurons shows a punctate fluorescent pattern and colocalises with presynaptic marker Synaptobrevin2-pHluorin (Syb2-pHl) indicating a localisation in presynaptic boutons. Figure 4A and S4: Fluorescence recovery curves of GFP-V1B2 show a decrease in ampltidue in silence conditions (0 mM Ca2+, 1 mM TTX) compared to a depolarised condition (45 mM K+). Similar profiles were observed for subunits GFP-V1A and GFP-V1H. Upon lumenal pH neutralisation (NH4Cl) and alkalinization (FCCP) conditions, fluorescence recovery of GFP-V1B2 is almost completely abolished indicating a crucial role of intravesicular pH as a regulator of V-ATPase assembly at presynaptic boutons. Figure 5A-C: A significant decrease in cumulative exocytosis amplitude is observed in the presence of SaliPhe (70% for V0c-pHl and 65% for Syb2-pHl) indicating that pharmocologically locking the assembly of V-ATPase leads to a decline in release. Figure 7E: Schematic depicts the role of V-ATPase assembly/disassembly in NT uptake coupled to the SV exo/endocytosis cycle.". Experimental description: Dissociated hippocampal cultures from postnatal day 0
Gene products: Atp6v1a

Annotated activities:
1. activity of Atp6v1a [PMID 28793259]
   part of: synaptic vesicle lumen acidification (occurs in hippocampal formation) [PMID 28793259]